MNXR178920: TRANS-RXNAVI-26524.ce.brachyexp.CPD4FS-6_CPD4FS-6

Reaction: PMF (MNXM01) [side 1] + L-gulopyranose (MNXM735566) [side 1] = PMF (MNXM01) [side 2] + L-gulopyranose (MNXM735566) [side 2]
Mass and charge balanced. Transport between compartments.
Compounds:
- PMF (MNXM01; mnx:PMF), H, charge 1, SMILES [H+]
- L-gulopyranose (MNXM735566; chebi:37704), C6H12O6, charge 0, SMILES OC[C@@H]1OC(O)[C@@H](O)[C@@H](O)[C@@H]1O

The same reaction in each source database:
- ModelSEED rxn29634 (TRANS-RXNAVI-26524.ce.brachyexp.CPD4FS-6_CPD4FS-6): H+ [outside] + L-Gulose [outside] = H+ [inside] + L-Gulose [inside]
